MNXR205210: reaction in the MetaNetX namespace

Reaction: UDP + N2 = UDP-alpha-D-galactose + Paragloboside
Not balanced or not checked.

The same reaction in each source database:
- VMH HMR_0879: UDP-D-galactose(2-) + Paragloboside => UDP + nLc5Cer ((Gal)3 (Glc)1 (GlcNAc)1 (Cer)1)
